MNXR151976: Dihydropteroate synthase

Reaction: diphosphate (MNXM11) + 7,8-dihydropteroate (MNXM722728) = 4-aminobenzoate (MNXM421) + (7,8-dihydropterin-6-yl)methyl diphosphate (MNXM727068)
Mass and charge balanced.
Compounds:
- diphosphate (MNXM11; chebi:33019), HO7P2, charge -3, SMILES [H]OP(=O)([O-])OP(=O)([O-])[O-]
- 7,8-dihydropteroate (MNXM722728; chebi:17839), C14H13N6O3, charge -1, SMILES NC1=NC2=C(N=C(CNC3=CC=C(C(=O)[O-])C=C3)CN2)C(=O)N1
- 4-aminobenzoate (MNXM421; chebi:17836), C7H6NO2, charge -1, SMILES NC1=CC=C(C(=O)[O-])C=C1
- (7,8-dihydropterin-6-yl)methyl diphosphate (MNXM727068; chebi:72950), C7H8N5O8P2, charge -3, SMILES NC1=NC2=C(N=C(COP(=O)([O-])OP(=O)([O-])[O-])CN2)C(=O)N1
EC numbers: 2.5.1.15 (dihydropteroate synthase)

The same reaction in each source database:
- BiGG DHPS2 (Dihydropteroate synthase): Dihydropteroate + Diphosphate = 4-Aminobenzoate + 6-hydroxymethyl-dihydropterin pyrophosphate
- BiGG DHPS2_1 (Dihydropteroate synthase): Dihydropteroate + H+ + Diphosphate = 4-Aminobenzoate + 6-hydroxymethyl-dihydropterin pyrophosphate
- BiGG FOLD3 (Dihydropteroate synthase): Dihydropteroate + Diphosphate = 4-Aminobenzoate + 2 Amino 4 hydroxy 6 hydroxymethyl 7 8 dihydropteridine diphosphate C7H8N5O8P2
- BiGG FOLD3_1 (2-Amino-4-hydroxy-6-hydroxymethyl-7,8-dihydropteridine-diphosphate:4-aminobenzoate 2-amino-4-hydroxydihydropteridine-6-methenyltransferase): Dihydropteroate + H+ + Diphosphate = 4-Aminobenzoate + 2 Amino 4 hydroxy 6 hydroxymethyl 7 8 dihydropteridine diphosphate C7H8N5O8P2
- BiGG FOLD3m (Dihydropteroate synthase mitochondrial): Dihydropteroate + Diphosphate = 2 Amino 4 hydroxy 6 hydroxymethyl 7 8 dihydropteridine diphosphate C7H8N5O8P2 + 4-Aminobenzoate
- KEGG R03067 ((7,8-dihydropterin-6-yl)methyl diphosphate:4-aminobenzoate 2-amino-4-hydroxy-7,8-dihydropteridine-6-methenyltransferase): 6-Hydroxymethyl-7,8-dihydropterin diphosphate + 4-Aminobenzoate <=> Diphosphate + Dihydropteroate
- MetaCyc H2PTEROATESYNTH-RXN: (7,8-dihydropterin-6-yl)methyl diphosphate + 4-aminobenzoate => 7,8-dihydropteroate + diphosphate
- Rhea 19949: (7,8-dihydropterin-6-yl)methyl diphosphate + 4-aminobenzoate = 7,8-dihydropteroate + diphosphate
- SABIO-RK 2910: 2-Amino-4-hydroxy-6-hydroxymethyl-7,8-dihydropteridine diphosphate + 4-Aminobenzoate = Diphosphate + Dihydropteroate
- ModelSEED rxn02201 (2-amino-4-hydroxy-6-hydroxymethyl-7,8-dihydropteridine-diphosphate:4-aminobenzoate 2-amino-4-hydroxydihydropteridine-6-methenyltransferase; (2-amino-4-hydroxy-7,8-dihydropteridin-6-yl)methyl-diphosphate:4-aminobenzoate 2-amino-4-hydroxydihydropteridine-6-methenyltransferase; 2-Amino-4-hydroxy-6-hydroxymethyl-7,8-dihydropteridine-; 2-amino-4-hydroxydihydropteridine-6-methenyltransferase; 7,8-dihydropteroate synthase; 7,8-dihydropteroate synthetase; 7,8-dihydropteroic acid synthetase; DHPS; R03067; dihydropteroate pyrophosphorylase; dihydropteroate synthase; dihydropteroate synthetase; dihydropteroatesynthase; dihydropteroic synthetase; diphosphate:4-aminobenzoate; fold): ABEE + 2-Amino-4-hydroxy-6-hydroxymethyl-7-8-dihydropteridinediphosphate = PPi + Dihydropteroate
- ModelSEED rxn30380 (H2PTEROATESYNTH-RXN.m; (2-amino-4-hydroxy-7,8-dihydropteridin-6-yl)methyl-diphosphate:4-aminobenzoate 2-amino-4-hydroxydihydropteridine-6-methenyltransferase; 2-Amino-4-hydroxy-6-hydroxymethyl-7,8-dihydropteridine-; 2-amino-4-hydroxy-6-hydroxymethyl-7,8-dihydropteridine-diphosphate:4-aminobenzoate 2-amino-4-hydroxydihydropteridine-6-methenyltransferase; 2-amino-4-hydroxydihydropteridine-6-methenyltransferase; 7,8-dihydropteroate synthase; 7,8-dihydropteroate synthetase; 7,8-dihydropteroic acid synthetase; DHPS; dihydropteroate pyrophosphorylase; dihydropteroate synthase; dihydropteroate synthetase; dihydropteroatesynthase; dihydropteroic synthetase; diphosphate:4-aminobenzoate; fold): ABEE + 2-Amino-4-hydroxy-6-hydroxymethyl-7-8-dihydropteridinediphosphate = PPi + Dihydropteroate
- VMH DHPS2: 4-Aminobenzoate + 6-hydroxymethyl-dihydropterin pyrophosphate => Diphosphate + Dihydropteroate
